ubiquinol-8 biosynthesis (early decarboxylation)

Organisms with evidence: Acinetobacter calcoaceticus anitratus, Acinetobacter lwoffii, Aeromonas caviae, Aeromonas hydrophila, Allochromatium vinosum, Azotobacter chroococcum, Azotobacter vinelandii, Bordetella pertussis, Citrobacter freundii, Cupriavidus necator, Enterobacter aerogenes, Escherichia coli K-12 substr. MG1655, Halorhodospira halophila, Proteus mirabilis, Proteus vulgaris, Rubrivivax gelatinosus, Salinivibrio costicola, Serratia marcescens, Stenotrophomonas maltophilia, Xanthomonas campestris, Xanthomonas citri, Xanthomonas oryzae
Source: MetaCyc

Identifier: PWY-6708
Synonyms: ubiquinone-8 biosynthesis (prokaryotic); ubiquinol-8 biosynthesis (prokaryotic)
Pathway class: Ubiquinol Biosynthesis
Part of: superpathway of ubiquinol-8 biosynthesis (early decarboxylation)
Linked pathways: all-trans-octaprenyl diphosphate -> octaprenyl diphosphate biosynthesis; 4-hydroxybenzoate -> 4-hydroxybenzoate biosynthesis II (bacteria)
Expected taxonomic range: Bacteria
Key reactions: 2-octaprenyl-6-hydroxyphenyl methylase
References: PMID 13869492, 11455603, 16923914, 11825618, 4288128, 361395, 393264, 13673033, 5727384, 11583838, 14240125, 4351160, 4886765

Summary:
General Background

Ubiquinone (also known as coenzyme Q) is an isoprenoid quinone that functions as an electron carrier in membranes. In eukaryotes ubiquinone is found mostly within the inner mitochondrial membrane, where it functions in respiratory electron transport, transferring two electrons from either complex I (NADH dehydrogenase) or complex II (succinate-ubiquinone reductase) to complex III (bc1 complex). The quinone nucleus of ubiquinone is derived directly from 4-hydroxybenzoate, while the isoprenoid subunits of the polyisoprenoid tail are synthesized via the methylerythritol phosphate pathway I, which feeds isoprene units into the Polyprenyl Biosynthesis pathways.

The number of isoprenoid subunits in the ubiquinone side chain vary in different species. For example, Saccharomyces cerevisiae has 6 such subunits, Escherichia coli K-12 has 8, rat and mouse have 9, and Homo sapiens has 10. The ubiquinones are often named according to the number of carbons in the side chain (e.g. ubi-30) or the number of isoprenoid subunits (e.g. Q-10).

Following addition of the polyprenyl tail, the product (4-hydroxy-3-polyprenylbenzoate), is processed in three steps, namely decarboxylation, oxidation, and methylation. The prokaryotic and eukaryotic pathways differ in the order of these steps: in eukaryotes the compound is oxidized and methylated prior to decarboxylation; in prokaryotes the compound is first decarboxylated, followed by oxidation and methylation [Shepherd96].

The ubiquinone biosynthesis pathway has been elucidated primarily by the use of mutant strains that accumulate pathway intermediates; some of the enzymes in this pathway have not been biochemically characterized.

About This Pathway

ubiquinone-8 (Q-8) is a common form of ubiquinone among bacteria. Most of the Gram-negative facultative anaerobes, such as the enterobacteria, produce Q-8 (in addition to menaquinone-8 and demethylmenaquinone-8). Q-8 has been documented in several strains of Escherichia coli [PMID 13673033], Citrobacter freundii, Enterobacter aerogenes, Pectobacterium carotovorum, Proteus mirabilis, Proteus vulgaris [PMID 4886765] and Serratia marcescens [Bezborodov69], as well as in the non-eneterobacteria Aeromonas hydrophila, Aeromonas caviae [PMID 4886765] and Salinivibrio costicola [Collins81a]. It is also common in aerobic Gram-negative bacteria, including Azotobacter vinelandii [PMID 13673033, 4288128], Azotobacter chroococcum [PMID 13869492], Acinetobacter calcoaceticus anitratus [Denis75], Bordetella pertussis [PMID 4351160], Cupriavidus necator [Yamada68], and various Xanthomonas strains [Ikemoto80]. Q-8 was also found to be the major quinone in an unidentified strain of the gliding bacterium Beggiatoa [Carr67] and in some phototrophic bacteria, including Allochromatium vinosum [PMID 14240125], Halorhodospira halophila, Rubrivivax gelatinosus [PMID 5727384], and a strain of Rhodospirillum [PMID 5727384]. Q-8 is often found as a secondary quinone in Pseudomonas strains [PMID 4886765].

The best studied ubiquinone biosynthesis pathway is that of Escherichia coli K-12, which produces a ubiquinone-8. The first committed step of the pathway is the conversion of chorismate to 4-hydroxybenzoate by chorismate lyase. The enzyme retains and is efficiently inhibited by the product of the reaction, 4-hydroxybenzoate, which may present a control mechanism for the ubiquinone biosynthesis pathway or a mechanism for delivery of 4-hydroxybenzoate to the membrane [PMID 11455603, 11825618].

The second step in the pathway is the transfer of the polyisoprenoid tail onto 4-hydroxybenzoate by the membrane-bound 4-hydroxybenzoate octaprenyltransferase. This is followed by the decarboxylation of the ring structure by 3-octaprenyl-4-hydroxybenzoate carboxy-lyase (or possibly by UbiX) to form 2-octaprenylphenol. Under anaerobic conditions, this compound accumulates in the membrane and is not converted into ubiquinone. Further steps in the pathway require the presence of dioxygen [PMID 361395].

Following is the alternating introduction of three hydroxyl- and three methyl groups. With the exception of the methyltransferase that catalyzes both of the O-methyltransferase reactions, UbiG, none of the enzymes have been studied biochemically and their substrate and cofactor requirements are still unknown.

The enzymes of this pathway may form a membrane-associated complex [PMID 393264]. UbiX shows a genetic interaction with UbiG, suggesting a possible physical interaction within a complex [PMID 16923914].

For the biosynthesis of ubiquinone-8 in yeast, see ubiquinol-8 biosynthesis (eukaryotic).

Steps:
1. all-trans-octaprenyl diphosphate + 4-hydroxybenzoate => 3-octaprenyl-4-hydroxybenzoate + diphosphate (EC 2.5.1.39; 4OHBENZOATE-OCTAPRENYLTRANSFER-RXN)
   enzyme: 4-hydroxybenzoate octaprenyltransferase [Escherichia coli], encoded by ubiA (b4040); cofactors: Mg2+; activated by CHAPS; inhibited by deoxycholate, Triton X-100, Tween 80; located in inner membrane (sensu Gram-negative Bacteria)
2. H+ + 3-octaprenyl-4-hydroxybenzoate => 2-octaprenylphenol + CO2 (EC 4.1.1.98; 3-OCTAPRENYL-4-OHBENZOATE-DECARBOX-RXN)
   enzyme: 3-octaprenyl-4-hydroxybenzoate decarboxylase [Escherichia coli], encoded by ubiD (b3843); cofactors: prenylated FMNH2, Mn2+; activated by L-dithiothreitol, methanol; inhibited by EDTA; located in cytosol, inner membrane (sensu Gram-negative Bacteria)
   enzyme: 3-octaprenyl-4-hydroxybenzoate decarboxylase [Synechocystis sp. PCC 6803], encoded by ubiD (sll0936)
3. 2-octaprenylphenol + oxygen + NADPH + H+ => 3-(all-trans-octaprenyl)benzene-1,2-diol + H2O + NADP+ (EC 1.14.13.240; 2-OCTAPRENYLPHENOL-HYDROX-RXN)
   enzyme: 2-octaprenylphenol 6-hydroxylase [Neisseria meningitidis], encoded by ubiM (E0N696)
   enzyme: 2-octaprenylphenol 6-hydroxylase [Escherichia coli], encoded by ubiI (b2906); located in cytosol
4. S-adenosyl-L-methionine + 3-(all-trans-octaprenyl)benzene-1,2-diol => H+ + 2-methoxy-6-(all-trans-octaprenyl)phenol + S-adenosyl-L-homocysteine (EC 2.1.1.222; 2-OCTAPRENYL-6-OHPHENOL-METHY-RXN)
   enzyme: 2-octaprenyl-6-hydroxyphenol methylase [Escherichia coli], encoded by ubiG (b2232); located in cytosol, inner membrane (sensu Gram-negative Bacteria)
5. 2-methoxy-6-(all-trans-octaprenyl)phenol + oxygen + NADPH + H+ => 2-methoxy-6-all trans-octaprenyl-1,4-benzoquinol + H2O + NADP+ (EC 1.14.13.M56; 2-OCTAPRENYL-6-METHOXYPHENOL-HYDROX-RXN)
   enzyme: 2-octaprenyl-6-methoxyphenol 4-hydroxylase [Escherichia coli], encoded by ubiH (b2907); located in cytosol
   enzyme: 2-methoxy-6-(all-trans-octaprenyl)phenol 4-hydroxylase [Neisseria meningitidis], encoded by ubiM (E0N696)
6. S-adenosyl-L-methionine + 2-methoxy-6-all trans-octaprenyl-1,4-benzoquinol => H+ + S-adenosyl-L-homocysteine + 6-methoxy-3-methyl-2-all-trans-octaprenyl-1,4-benzoquinol (EC 2.1.1.201; 2-OCTAPRENYL-METHOXY-BENZOQ-METH-RXN)
   enzyme: 2-octaprenyl-6-methoxy-1,4-benzoquinol methylase [Escherichia coli], encoded by ubiE (b3833); located in cytosol
7. 6-methoxy-3-methyl-2-all-trans-octaprenyl-1,4-benzoquinol + oxygen + a reduced unknown electron carrier => 3-demethylubiquinol-8 + H2O + an oxidized unknown electron carrier (EC 1.14.99.60; OCTAPRENYL-METHYL-METHOXY-BENZOQ-OH-RXN)
   enzyme: 2-octaprenyl-3-methyl-6-methoxy-1,4-benzoquinol hydroxylase [Escherichia coli], encoded by ubiF (b0662); located in cytosol
   enzyme: 5-demethoxyubiquinol-8 5-hydroxylase [Neisseria meningitidis], encoded by ubiM (E0N696)
8. S-adenosyl-L-methionine + 3-demethylubiquinol-8 => H+ + ubiquinol-8 + S-adenosyl-L-homocysteine (EC 2.1.1.64; DHHB-METHYLTRANSFER-RXN)
   enzyme: 3-demethylubiquinone-8 3-O-methyltransferase [Escherichia coli], encoded by ubiG (b2232); cofactors: Zn2+; activated by L-dithiothreitol; located in cytosol, inner membrane (sensu Gram-negative Bacteria)

Genes (8): ubiA, ubiD, ubiM, ubiI, ubiG, ubiH, ubiE, ubiF
